Reaction: Holo-[acyl-carrier protein] + Di[3-deoxy-D-manno-octulosonyl]-lipid A <-> Tetradecanoyl-[acp] + Lauroyl-KDO2-lipid IV(A) (SABIO-RK)